Aromatic Compound degradation in Geobacter metallireducens
Subsystem of Feist2014 - Geobacter metallireducens GS-15 metabolism (BioModels MODEL2204190002), a genome-scale metabolic model of Geobacter metallireducens. It holds 27 reactions and 63 genes.

reaction | equation | compartment | EC | gene rule | PMID
Benzyl alcohol dehydrogenase | Benzyl alcohol + NAD+ <-> Benzaldehyde + H+ + NADH | cytosol | 1.1.1.90 | Gmet_2235 | -
Benzaldehyde dehydrogenase | Benzaldehyde + H2O + NAD+ <-> Benzoate + 2 H+ + NADH | cytosol | 1.2.1.28 | Gmet_2131 | -
benzoate CoA ligase | ATP + Benzoate + CoA + 4 H+ -> AMP + Benzoyl-CoA + Diphosphate | cytosol | 6.2.1.25 | Gmet_2143 | -
benzoylCoA reductase (Ech associated, periplasm) 6 protons | Benzoyl-CoA [cytosol] + ferredoxin (reduced form 4:2) [cytosol] + 6 H+ [periplasm] <-> Cyclohexa-1,5-dienecarbonyl-CoA [cytosol] + ferredoxin (oxidized form 4:2) [cytosol] + 4 H+ [cytosol] | several | - | ((Gmet_2080 and Gmet_2081 and Gmet_2083 and Gmet_2084 and Gmet_2085 and Gmet_2086 and Gmet_2087) and (Gmet_2596 and Gmet_2597 and Gmet_2598 and Gmet_2599 and Gmet_2600 and Gmet_2601)) or ((Gmet_2080 and Gmet_2081 and Gmet_2083 and Gmet_2084 and Gmet_2085 and Gmet_2086 and Gmet_2087) and (Gmet_0369 and Gmet_0371 and Gmet_0372 and Gmet_0373 and Gmet_0374 and Gmet_0375)) or ((Gmet_1802 and Gmet_1803 and Gmet_2080 and Gmet_2081 and Gmet_2083 and Gmet_2084 and Gmet_2085) and (Gmet_2596 and Gmet_2597 and Gmet_2598 and Gmet_2599 and Gmet_2600 and Gmet_2601)) or ((Gmet_1802 and Gmet_1803 and Gmet_2080 and Gmet_2081 and Gmet_2083 and Gmet_2084 and Gmet_2085) and (Gmet_0369 and Gmet_0371 and Gmet_0372 and Gmet_0373 and Gmet_0374 and Gmet_0375)) | -
Cyclohexa-1,5-dienecarbonyl-CoA hydro-lyase | Cyclohexa-1,5-dienecarbonyl-CoA + H2O <-> 6-Hydroxycyclohex-1-ene-1-carboxyl-CoA | cytosol | 4.2.1.100 | Gmet_2150 | -
6-hydroxycyclohex-1-ene-1-carbonyl CoA dehydrogenase | 6-Hydroxycyclohex-1-ene-1-carboxyl-CoA + NAD+ <-> 6-oxocyclohex-1-ene-1-carboxyl-CoA + 5 H+ + NADH | cytosol | 1.1.1.368 | Gmet_2151 | -
6-oxo-cyclohex-1-ene-carbonyl-CoA hydrolase | 6-oxocyclohex-1-ene-1-carboxyl-CoA + 4 H+ + 2 H2O <-> 3-Hydroxypimelyl-CoA | cytosol | 3.7.1.21 | Gmet_2088 | -
3-hydroxypimeloyl-CoA dehydrogenase | 3-Hydroxypimelyl-CoA + NAD+ <-> 3-Oxopimeloyl-CoA + H+ + NADH | cytosol | - | Gmet_2203 or Gmet_1717 or Gmet_2269 or Gmet_2072 | -
oxopimelylcoa:glutarylcoa acyltransferase | 3-Oxopimeloyl-CoA + CoA <-> Acetyl-CoA + Glutaryl-CoA + 5 H+ | cytosol | 2.3.1, 2.3.1.16 | Gmet_2058 | -
glutaryl-CoA dehydrogenase (citosol) | FAD + Glutaryl-CoA + H+ -> Crotonoyl-CoA + CO2 + FADH2 | cytosol | 1.3.99.7 | Gmet_2075 | -
benzoylsuccinyl-CoA thiolase | CoA + 4 H+ + O-Succinylbenzoyl-CoA <-> Benzoyl-CoA + Succinyl-CoA | cytosol | - | Gmet_1528 and Gmet_1529 | -
succinyl:benzoate CoA transferase | Benzoate + 4 H+ + Succinyl-CoA <-> Benzoyl-CoA + Succinate | cytosol | - | Gmet_2142 | -
benzylsuccinate CoA-transferase | Benzylsuccinate + Succinyl-CoA <-> Benzylsuccinyl-CoA + Succinate | cytosol | 2.8.3.15 | Gmet_1521 and Gmet_1522 | -
benzylsuccinyl-CoA dehydrogenase | Benzylsuccinyl-CoA + FAD <-> FADH2 + E-Phenylitaconyl-CoA | cytosol | - | Gmet_1523 | -
phenylitaconyl-CoA hydratase | H2O + E-Phenylitaconyl-CoA <-> (Hydroxymethylphenyl)succinyl-CoA | cytosol | 4.2.1.- | Gmet_1524 | -
2-[hydroxy(phenyl)methyl]-succinyl-CoA dehydrogenase | (Hydroxymethylphenyl)succinyl-CoA + NAD+ <-> H+ + NADH + O-Succinylbenzoyl-CoA | cytosol | - | Gmet_1530 and Gmet_1531 | -
succinyl:4-hydroxybenzoate CoA transferase | 4-Hydroxybenzoate + Succinyl-CoA <-> 4-hydroxybenoyl-CoA + Succinate | cytosol | - | Gmet_2142 | -
4-hydroxybenzoylCoA reducatse | 4-hydroxybenoyl-CoA + ferredoxin (reduced form 4:2) + 6 H+ -> Benzoyl-CoA + ferredoxin (oxidized form 4:2) + H2O | cytosol | - | Gmet_2134 and Gmet_2135 and Gmet_2136 | -
benzylsuccinate synthase | Fumarate + Toluene <-> Benzylsuccinate | cytosol | 4.1.99.11 | Gmet_1538 and Gmet_1539 and Gmet_1540 and Gmet_1541 | -
p-cresol transport vis diffusion (extra-organism to periplasm) | p-Cresol [periplasm] <-> p-Cresol [extra-organism] | several | - | Gmet_2127 | -
p-cresol methylhydroxylase (membrane bound, enzyme) | p-Cresol + H2O + 2 Periplasmic cytochromes c type oxidized -> 4-Hydroxy-benzyl alcohol + 2 H+ + 2 Periplasmic cytochromes c type - reduced | periplasm | - | Gmet_2119 and Gmet_2120 and Gmet_2121 and Gmet_2122 and Gmet_2123 and Gmet_2125 and Gmet_2126 | -
p-cresol methylhydroxylase / 4-hydroxybenzyl alcohol dehydrogenase(membrane bound, enzyme) | Menaquinone 8 [cytosol] + 4-Hydroxy-benzyl alcohol [periplasm] -> Menaquinol 8 [cytosol] + 4-Hydroxybenzaldehyde [periplasm] | several | - | Gmet_2119 and Gmet_2120 and Gmet_2121 and Gmet_2122 and Gmet_2123 and Gmet_2125 and Gmet_2126 | -
4-hydroxybenzaldehyde dehydrogenase | 4-Hydroxybenzaldehyde + H2O + NAD+ <-> 4-Hydroxybenzoate + 2 H+ + NADH | cytosol | - | Gmet_2131 | -
4-hydroxybenzoate--coenzyme A ligase | 4-Hydroxybenzoate + ATP + CoA -> 4-hydroxybenoyl-CoA + AMP + Diphosphate | cytosol | 6.2.1.27 | Gmet_2143 | -
phenylphosphate carboxylase | CO2 + H2O + Phenylphosphate <-> 4-Hydroxybenzoate + H+ + Phosphate | cytosol | 6.4.1.- | Gmet_2102 | -
phenol transport via diffusion (extra-organism to periplasm) | Phenol [periplasm] <-> Phenol [extra-organism] | several | - | Gmet_2107 or (Gmet_1832 or Gmet_2727) | -
Phenylphosphate synthase | ATP + H2O + Phenol <-> AMP + 2 H+ + Phosphate + Phenylphosphate | cytosol | 2.7.9.- | Gmet_2100 and Gmet_2101 | -